The metabolic pathways and key enzymes for the production of sugar alcohols in yeasts
Recent Advances in the Biosynthesis of Natural Sugar Substitutes in Yeast. Jian Li, et al. J Fungi (Basel). 2023 Sep;9(9):907. PMC10533046, F2

Schematic of the metabolic pathways and key enzymes for the production of sugar alcohols in yeasts. ZWF: glucose-6-phosphate 1-dehydrogenase; GNL: 6-phosphogluconolactonase; GND: 6-phosphogluconate dehydrogenase; TKL: transketolase; TAL: transaldolase; PGI: phosphoglucose isomerase; E4PK: erythrose-4-phosphate kinase; ER: erythrose reductase; EYD: erythrulose dehydrogenase; SsXDH: xylitol dehydrogenase gene from Scheffersomyces stipitis; EYK: erythrulose kinase; E4PP: erythrose 4-phosphate phosphatase; GUT1: glycerol kinase; GUT2: glycerol 3-phosphate dehydrogenase; HXK: hexokinase; MtlD: mannitol-1-phosphate dehydrogenase; M1pp: mannitol-1-phosphate phosphatase; FFZ1: fructose transporter; MTDH1: mannitol dehydrogenase; E4P: erythrose-4-phosphate; Gly-3-P: glyceraldehyde-3-P; DHAP: dihydroxyacetone phosphate.

Text mining of the figure suggests these Homo sapiens genes: DECR1, ATP8A2, WDTC1, RGN, PGLS, TXK, TALDO1, LRSAM1, BGN, GPI, PGPEP1, PAEP, PREP, PTPN22, PTPN5
